MNXR166599: reaction in the MetaNetX namespace

Reaction: alpha-maltopentaose + H2O = alpha-maltotetraose + alpha-D-glucose
Mass and charge balanced.
Compounds:
- alpha-maltopentaose (MNXM1104039; chebi:61952), C30H52O26, charge 0, SMILES OC[C@H]1O[C@H](O[C@H]2[C@H](O)[C@@H](O)[C@@H](O[C@H]3[C@H](O)[C@@H](O)[C@@H](O[C@H]4[C@H](O)[C@@H](O)[C@@H](O[C@H]5[C@H](O)[C@@H](O)[C@@H](O)O[C@@H]5CO)O[C@@H]4CO)O[C@@H]3CO)O[C@@H]2CO)[C@H](O)[C@@H](O)[C@@H]1O
- H2O (WATER; mnx:WATER), H2O, charge 0, SMILES [H]O[H]
- alpha-maltotetraose (MNXM1104617; chebi:61988), C24H42O21, charge 0, SMILES OC[C@H]1O[C@H](O[C@H]2[C@H](O)[C@@H](O)[C@@H](O[C@H]3[C@H](O)[C@@H](O)[C@@H](O[C@H]4[C@H](O)[C@@H](O)[C@@H](O)O[C@@H]4CO)O[C@@H]3CO)O[C@@H]2CO)[C@H](O)[C@@H](O)[C@@H]1O
- alpha-D-glucose (MNXM1105027; chebi:17925), C6H12O6, charge 0, SMILES OC[C@H]1O[C@H](O)[C@H](O)[C@@H](O)[C@@H]1O

The same reaction in each source database:
- Rhea 29635: D-maltopentaose + H2O = D-maltotetraose + alpha-D-glucose
